A KEGG ortholog group

## Pathways
* Endocytosis (map04144)

## Diseases
* Kariminejad-Reversade neurodevelopmental syndrome (H02834)
* Congenital myelofibrosis with anemia, neutropenia, developmental delay, and ocular abnormalities (H02835)

## Functional classification
* KEGG Orthology (KO) > Brite Hierarchies > Protein families: genetic information processing > Membrane trafficking
* Membrane trafficking > Exocytosis > Others > Others
* Membrane trafficking > Endocytosis > Rab GTPases and associated proteins > Rab associated proteins
* Membrane trafficking > Protein recycling > Rab GTPases and associated proteins > Rab4 associated proteins
* Membrane trafficking > Endoplasmic reticulum (ER) - Golgi transport > Retrieval pathways > Rab associated proteins

Name of this ortholog: rabenosyn-5
KEGG ortholog K12481
Symbol: RBSN, ZFYVE20

## Genes in model organisms
* Homo sapiens (human): RBSN
* Mus musculus (house mouse): Rbsn
* Drosophila melanogaster (fruit fly): Rbsn-5
* Caenorhabditis elegans (nematode): rabs-5
* Saccharomyces cerevisiae (budding yeast): PEP7
* Rattus norvegicus (rat): Rbsn
* Danio rerio (zebrafish): rbsn
* Schizosaccharomyces pombe (fission yeast): pep7

## References
* Nielsen E et al. Rabenosyn-5, a novel Rab5 effector, is complexed with hVPS45 and recruited to endosomes through a FYVE finger domain. J Cell Biol 151:601-12 (2000) doi:10.1083/jcb.151.3.601
